RNF8 (ring finger protein 8)
Signalling relations curated in SPIKE. Organism: Homo sapiens.

Member of: Ubc13-Rnf8 (complex)
Upstream: Gamma H2AX - MDC1 activates (+) RNF8 by physical interaction [Mailand 2007, PMID 18001824]
Upstream: MDC1 activates (+) RNF8 by indirect [Mailand 2007, PMID 18001824]
Downstream: RNF8 activates (+) RXRA by physical interaction [Takano 2004, PMID 14981089]
Downstream: RNF8 activates (+) H2AC20 by ubiquitination. h2a=hist2h2ac [Mailand 2007, PMID 18001824]
Downstream: RNF8 activates (+) RNF168. Involved in its recruitment [Li 2010, PMID 20385750]
Downstream: RNF8 activates (+) H2B by ubiquitination, acting on H2BC11 [Wu 2009, PMID 19015238]
Downstream: RNF8 activates (+) H2A by ubiquitination, acting on H2AZ1 [Marteijn 2009, PMID 19797077] [Mailand 2007, PMID 18001824]
Interacts with: EXOSC2 (Y2H) [PMID 15231747, 17145710]; SLC25A2 (IP) [PMID 18001825]; HERC2 (IP) [PMID 20023648]; NLRP2 [PMID 18001825]; ZMYND10 (Y2H) [PMID 19549727]; H2AX [PMID 18001824]; CEP44 (IP) [PMID 16189514]; RXRA (IP) [PMID 14981089, 16189514]; MDC1 [PMID 18001824, 18006705]; BRCA1 [PMID 18001825]; UBE2E1 (IP) [PMID 20023648]; UBE2E2 (IP) [PMID 20023648]; UBE2D2 (Y2H) [PMID 19690564]; UBE2E3 (IP) [PMID 16713569]; CCDC85B (Y2H) [PMID 16189514]